Ketolides
Mus musculus, Comparative Toxicogenomics Database, MeSH D048628

Ketolides analog results in increased expression of mRNA:
- Abcb1b, Abcc2, Abcg1, Acp5, Adam10, Adcy7, Ahnak, Akr1b1, Aldoc, Anapc2, Ankrd33b, Ano10, Anxa5, Anxa6, Ap2a2, Apcs, Arf3, Arfgef2, Arhgap19, Arpc2, Asrgl1, Asxl1, Asxl2, Atp13a2, Atp6v0d2, Atrx, B2m, Basp1, Bche, Becn1, Bmpr1a, Btc, C1ra, C3ar1, Cadps2, Calml4, Capg, Capns1, Catsperd, Cd151, Cd300a, Cd44, Cd47, Cd48, Cd5l, Cd84, Cdadc1, Cdh1, Cdk6, Chic1, Cib1, Clec4f, Clec4n, Clec7a, Cnn3, Col4a5, Cox15, Cox6b1, Cox7a2l, Crip1, Csf1r, Csf2ra, Csk, Csrp1, Ctsb, Ctss, Cybb, Cyp4f16, D17H6S56E-5, Dennd2d, Dennd5b, Dgcr8, Diaph2, Dmac1, Dnajc16, Dnase1l3, Dpy19l1, Dynlt2b, Dynlt3, Echdc2, Edem2, Efr3a, Elp4, Emc7, Emcn, Entpd2, Ercc3, Ergic3, Evi2a, F11, Fads1, Fam107b, Fam167b, Fam76a, Fars2, Fcgr3, Fcgr4, Fdx1, Fermt2, Fermt3, Fgl2, Fhad1, Fhit, Fis1, Fmr1, Fnip1, Fuca2, Fundc1, Fxyd5, Gabrb3, Galns, Gba1, Gcnt2, Ggh, Gipc1, Glg1, Glipr1, Gltp, Gmnn, Gnai2, Gngt2, Gns, Gpd1, Gpnmb, Gpr137b, Gpr137b-ps, Grk3, Grn, Gulo, Gyg1, H2aj, H2az1, H2-D1, H2-T10, Hcls1, Hnmt, Hnrnpa2b1, Igf1, Igsf23, Igsf6, Ihh, Il18bp, Iqgap1, Itpa, Klhdc8b, Kpna1, Lamp1, Lamtor5, Laptm5, Lgals1 (PMID 24967691)
- Lgals3, Lgmn, Litaf, Lrriq3, Ly86, Lyz1, Lyz2, Man2b1, Marchf2, Mark4, Mbd5, Mcm6, Mctp2, Mfsd1, Micu2, Mmgt1, Mmp19, Mogat2, Mpeg1, Pfn2, Mr1, Mroh2a, Mrpl27, Mrps22, Msmo1, Myo10, Naip2, Ncapg, Nectin2, Nek4, Nenf, Neu1, Nfe2l1, Nhlrc2, Nme2, Npc2, Nphp1, Nsmce2, Nsun3, Nt5c3, Ntrk2, Ogdh, Ogfrl1, Omd, Orm2, Pard3, Pcnp, Pcnx3, Pex11b, Pgap6, Pias2, Pilra, Pira2, Pitpnm1, Pkdcc, Pla1a, Pld4, Pmp22, Ppp1r2, Ppp1r3c, Prkx, Prnp, Prrc2b, Prss8, Psmb8, Ptgr1, Ptpn1, Rab11fip4, Rab34, Rarb, Rasgrp3, Rbm17, Rcan2, Rdh5, Reep5, Renbp, Rere, Rhbdf1, Rhbg, Rhoc, Rhou, Ripk3, Rnaseh2a, Rnaseh2b, Rnf13, Ropn1l, Rpl13, Rpl22l1, Rpl36a, Rps6kb1, Rsu1, Sacm1l, Sbf2, Scamp5, Scn1b, Sdcbp, Sdr39u1, Sel1l, Sem1, Sephs1, Serinc5, Serpinb6a, Sgk3, Sirpa, Slc13a3, Slc15a3, Slc17a5, Slc1a2, Slc2a8, Slc35a3, Slc35h1, Slc37a2, Slc39a4, Slc44a3, Slc4a2, Slc50a1, Slc6a8, Smpdl3b, Snapc3, Sntb2, Sort1, Sox6os, Spg21, Spint2, Spop, Srd5a3, Stk35, Sts, Stxbp3, Sumf1, Tax1bp3, Tbc1d20, Themis2, Thrap3, Tlr12, Tm4sf4, Tm9sf2, Tmbim6, Tmem119, Tmem14a, Tmem170b, Tmem176a, Tmem176b, Tmem256, Tmem26, Tmem71, Tnip1, Tollip, Top2b, Tor1aip2, Tpm3 (PMID 24967691)
- Tpp1, Tpr, Trf, Tsku, Tspan7, Tspo, Ttc14, Tusc3, Txndc17, Tyrobp, Uap1l1, Ube4b, Ugt2b35, Usp24, Vac14, Vamp5, Vamp8, Vat1, Vmp1, Vps13b, Vps33a, Vps53, Vsig4, Wdfy1, Wdfy2, Wdr7, Wfdc17, Wwox, Xpr1, Ywhaz (PMID 24967691)

Ketolides analog results in decreased expression of mRNA:
- Abcf1, Abhd6, Acot1, Acot2, Acsf2, Adrm1, Akr1c19, Alkbh5, Ankra2, Apba3, Arg2, Arhgap29, Arhgap31, Arih1, Aspm, Atic, Atox1, Azi2, B3gat3, Bace1, Bak1, Bckdk, Blmh, Bloc1s6, Btf3l4, C1qtnf5, Calr3, Ccdc127, Ccdc137, Cct3, Cct6a, Celf1, Ces2a, Chp1, Clpp, Cltb, Ift38, Col27a1, Col4a1, Cpeb3, Cpox, Crip2, Csnk2b, Cux1, Cwc25, Cwf19l1, Cyp2b9, Dcun1d1, Ddi2, Ddx17, Dgkd, Dnaja3, Dnajb6, Dnajc13, Dpysl3, Drg1, Dus4l, Dynlt4, Eef1e1, Efna5, Ehhadh, Eif2s2, Eif3d, Emc6, Enah, Eri2, Ext1, Faf1, Fcgr2b, Fmo5, Fndc3a, Glrx, Gper1, Gpkow, Gpld1, Gpr183, Grhpr, Gtf2h4, Hdgf, Herpud2, Hexim2, Hspa1b, Hspa9, Hspb6, Ibtk, Ide, Igsf3, Ilf2, Inpp5f, Kat8, Kcmf1, Keap1, Klc1, Lancl2, Larp1b, Lgalsl, Lims1, Lman2, Lpin2, Luc7l, Mafk, Map1lc3b, Map3k7, Mapk1, Mbnl2, Mcl1, Mcu, Midn, Mrpl19, Mrpl38, Mrps2, Mtfr1, Mtg2, Mthfr, Mttp, Naa30, Nfia, Nmt1, Nol9, Nsf, Nsfl1c, Nudt5, Nup62, Ogfr, Oxsm, Pafah1b1, Pah, Pak1ip1, Pdk2, Pex6, Pigq, Pisd, Pknox1, Polh, Polr1a, Polr1f, Polr2a, Polr3c, Ppcs, Ppp1cb, Ppp2r3a, Ppp6c, Pramel12, Prdm11, Prxl2c, Psma5, Psma6, Psma7, Psmb5, Psmb7 (PMID 24967691)
- Psmc2, Psmc3, Psmc4, Psmc5, Psmc6, Psmd12, Psmd3, Psmd4, Psmd6, Psmd7, Ptprj, Pum1, Pxn, Qpctl, Rab18, Rad51c, Ran, Rbmxl2, Rffl, Saa4, Sap18, Sco2, Sephs2, Serpinf1, Sft2d2, Shc4, Slc27a5, Slu7, Spock3, Spred2, St8sia5, Supt16, Tcf12, Tcf25, Tcp1, Tek, Tmed2, Tmem183a, Tmem201, Tmem88, Tomm5, Trmt1, Trmt10c, Trmt2a, Tssc4, Ttpal, Tubb4b, Txnl1, Ube2g2, Ubtf, Ufl1, Unkl, Usp14, Usp48, Vcp, Vnn1, Wdr77, Wnt7a, Yap1, Yars2, Yipf4, Yme1l1, Zfp235, Zfp715 (PMID 24967691)

Ketolides analog affects the expression of mRNA:
- Atp6v1e1, Cldn5, Clu, Opa3, Pgrmc1, Rnf7, Sod1, Thrb (PMID 24967691)

Ketolides analog results in increased expression of protein:
- Gpt (PMID 24967691)
